Candidate Homo sapiens genes, from OCR of the figure and alias matching: PDHA2, LDHC, PDHB, PDHA1, LDHB, DLAT, DLD, LDHA, PDHX

Caption: Glucose metabolism in presence of oxygen and with low oxygen. Glucose metabolism is primarily via glycolysis leading to pyruvate formation and further metabolism in the tricarboxylic acid (TCA) cycle within the mitochondria. Alternative paths include metabolism via the pentose phosphate shunt pathway and aldose reductase pathway. With hypoxic conditions there is enhanced pyruvate to lactate glycolysis and reduced pyruvate uptake into the mitochondria. With an elevation in intracellular glucose and a hypoxic or pseudohypoxic reduction in Ox-Phos activity, there could be a backup of TCA cycle metabolites leading to enhanced citrate conversion to lipid synthesis, αKG leading to amino acid synthesis, and malate leading to nucleotide synthesis. To see this illustration in color, the reader is referred to the web version of this article at www.liebertpub.com/ars
Paper: Obesity and Diabetic Kidney Disease: Role of Oxidant Stress and Redox Balance. Kumar Sharma. Antioxid Redox Signal. 2016 Aug 1;25(4):208-216. PMC4964755, F3
Pathway figure: Obesity and Diabetic Kidney Disease: Role of Oxidant Stress and Redox Balance
